An enzyme

## Reaction
D-galactose + NADP+ = D-galactono-1,5-lactone + NADPH + H+

## Reactions in KEGG
D-Galactose + NADP+ <=> D-Galactono-1,4-lactone + NADPH + H+ (R01097)
D-Galactose + NADP+ <=> D-Galactono-1,5-lactone + NADPH + H+ (R01096)

## Substrates
D-galactose; NADP+

## Products
D-galactono-1,5-lactone; NADPH; H+

## Pathways
Galactose metabolism (map00052)
Metabolic pathways (map01100)

This enzyme is galactose 1-dehydrogenase (NADP+).
EC 1.1.1.120
Class: Oxidoreductases > Acting on the CH-OH group of donors > With NAD+ or NADP+ as acceptor
Systematic name: D-galactose:NADP+ 1-oxidoreductase
Also called: D-galactose dehydrogenase (NADP+); galactose 1-dehydrogenase (NADP)

## Comment
Also acts on L-arabinose, 6-deoxy- and 2-deoxy-D-galactose.

## Orthologs
galactose dehydrogenase (galD, K22215)

## History
EC 1.1.1.120 created 1972

## References
Cline AL and Hu AS. The isolation of three sugar dehydrogenases from a psuedomonad. J Biol Chem 240:4488-92 (1965) PMID:5845847
Cline AL and Hu AS. Enzymatic characterization and comparison of three sugar dehydrogenases from a pseudomonad. J Biol Chem 240:4493-7 (1965) PMID:5845848
Cline AL and Hu AS. Some physical properties of three sugar dehydrogenases from a pseudomonad. J Biol Chem 240:4498-502 (1965) PMID:5845849
Schiwara HW and Domagk GF. [Degradation of deoxysurgars by bacterial enzymes. V. Purification and characterization of an NADP-dependent abequose dehydrogenase from Pseudomonas putida] Hoppe Seylers Z Physiol Chem 349:1321-9 (1968) PMID:4387016
